Organism: Desulfitobacterium hafniense (strain Y51)

Member: Phospho-N-acetylmuramoyl-pentapeptide-transferase, gene mraY (DSY2910), UniProt Q24TE3, EC 2.7.8.13
  UDP-N-acetyl-alpha-D-muramoyl-L-alanyl-gamma-D-glutamyl-meso-2,6-diaminopimeloyl-D-alanyl-D-alanine + di-trans,octa-cis-undecaprenyl phosphate = di-trans,octa-cis-undecaprenyl diphospho-N-acetyl-alpha-D-muramoyl-L-alanyl-D-glutamyl-meso-2,6-diaminopimeloyl-D-alanyl-D-alanine + UMP [RHEA:28386]
  Cofactors: Mg(2+)
  Location: Cell membrane; Multi-pass membrane protein
  Evidence for the pathway: by sequence model
Member: UDP-N-acetylmuramate--L-alanine ligase, gene murC (DSY0792), UniProt Q24ZG1, EC 6.3.2.8
  UDP-N-acetyl-alpha-D-muramate + L-alanine + ATP = UDP-N-acetyl-alpha-D-muramoyl-L-alanine + ADP + phosphate + H(+) [RHEA:23372]
  Location: Cytoplasm
  Evidence for the pathway: by sequence model
Member: UDP-N-acetylmuramoylalanine--D-glutamate ligase, gene murD (DSY2909), UniProt Q24TE4, EC 6.3.2.9
  UDP-N-acetyl-alpha-D-muramoyl-L-alanine + D-glutamate + ATP = UDP-N-acetyl-alpha-D-muramoyl-L-alanyl-D-glutamate + ADP + phosphate + H(+) [RHEA:16429]
  Location: Cytoplasm
  Function: Cell wall formation. Catalyzes the addition of glutamate to the nucleotide precursor UDP-N-acetylmuramoyl-L-alanine (UMA).
  Evidence for the pathway: by sequence model
Member: UDP-N-acetylglucosamine--N-acetylmuramyl-(pentapeptide) pyrophosphoryl-undecaprenol N-acetylglucosamine transferase, gene murG (DSY2907), UniProt Q24TE6, EC 2.4.1.227
  di-trans,octa-cis-undecaprenyl diphospho-N-acetyl-alpha-D-muramoyl-L-alanyl-D-glutamyl-meso-2,6-diaminopimeloyl-D-alanyl-D-alanine + UDP-N-acetyl-alpha-D-glucosamine = di-trans,octa-cis-undecaprenyl diphospho-[N-acetyl-alpha-D-glucosaminyl-(1->4)]-N-acetyl-alpha-D-muramoyl-L-alanyl-D-glutamyl-meso-2,6-diaminopimeloyl-D-alanyl-D-alanine + UDP + H(+) [RHEA:31227]
  Location: Cell membrane; Peripheral membrane protein; Cytoplasmic side
  Evidence for the pathway: by sequence model

Pathway: peptidoglycan biosynthesis (cell wall biogenesis) in Desulfitobacterium hafniense (strain Y51).
